# ydcC

Organism: Bacillus subtilis 168
Source: DBTBS 4.1

Genes
Genes Synonyms Direction Genome position Function COG ID
ydcC
+ 516241..517257 COG2834M

Operon evidence: Genome analysis
Reference: Genbank AB001488

Promoters

Binding factor Regulation Location Absolute position Binding seq.(cis-element) Experimental evidence
SigE Promoter -40:+9 516075..516123 GTCTGCATATTAGGGAAACCCCACTCATATATTTGATAGTGCATTAAGG Kuwana R, et al. (2002): RG
Eichenberger P, et al. (2003): AR, 5'-RACE-PCR

Terminator

Terminator sequence Absolute position Position from stop codon Free energy [kcal/mol] Downstream of
CCAAAGGCCAAACATGATTTGGCCTTTTTTTCGTTAGAC
     >>>>>>>     <<<<<<<
517266..517284
9..27
-11.5
ydcC
